Klf6 (MGI:MGI:1346318)
Organism: Mus musculus
Type: Gene Ontology causal activity model

Annotated activities:
- Klf6 has DNA binding [sequence similarity: PMID 15820306]
- Klf6 acts causally upstream of or within cytokine-mediated signaling pathway [direct assay: PMID 10880228]
Other statements:
- Klf6 (located in cytoplasm (part of cornea stroma; part of mesenchymal stem cell)) [direct assay: PMID 15557439]
- Klf6 (located in cytoplasm (part of epithelial cell; part of lens vesicle equatorial epithelium)) [direct assay: PMID 15557439]
- Klf6 (located in cytoplasm (part of epithelial cell; part of lens vesicle posterior epithelium)) [direct assay: PMID 15557439]
- Klf6 (located in cytoplasm (part of lens pit; part of epithelial cell)) [direct assay: PMID 15557439]
- Klf6 (located in cytoplasm (part of lens vesicle anterior epithelium; part of epithelial cell)) [direct assay: PMID 15557439]
- Klf6 (located in cytoplasm (part of mesenchymal stem cell; part of cornea epithelium)) [direct assay: PMID 15557439]
- Klf6 (located in nucleus (part of cornea epithelium; part of epithelial cell)) [direct assay: PMID 15557439]
- Klf6 (located in nucleus (part of epithelial cell; part of lens equatorial epithelium)) [direct assay: PMID 15557439]
- Klf6 (located in nucleus (part of lens anterior epithelium; part of epithelial cell)) [direct assay: PMID 15557439]